Homoserine kinase (thrB, PA5495); also called HK, HSK

Organism: Pseudomonas aeruginosa PAO1
Location: Cytoplasm (Probable)
General function: Involved in ATP binding
Specific function: Catalyzes the ATP-dependent phosphorylation of L- homoserine to L-homoserine phosphate. Is also able to phosphorylate the hydroxy group on gamma-carbon of L-homoserine analogs when the functional group at the alpha-position is a carboxyl, an ester, or even a hydroxymethyl group. Neither L- threonine nor L-serine are substrates of the enzyme

Pathways:
Glycine, serine and threonine metabolism (pae00260); Metabolic pathways (pae01100); Microbial metabolism in diverse environments (pae01120)

Metabolites:
Adenosine triphosphate; ADP; Hydrogen ion; L-Homoserine; O-Phosphohomoserine

Gene Ontology:
Function: adenyl nucleotide binding; adenyl ribonucleotide binding; ATP binding; binding; catalytic activity; homoserine kinase activity; kinase activity; nucleoside binding; phosphotransferase activity, alcohol group as acceptor; purine nucleoside binding; transferase activity; transferase activity, transferring phosphorus-containing groups
Process: aspartate family amino acid metabolic process; cellular amino acid and derivative metabolic process; cellular amino acid metabolic process; cellular metabolic process; metabolic process; phosphate metabolic process; phosphorus metabolic process; phosphorylation; threonine metabolic process